The Lipid-Peptide Toroidal Pore (LPTP) Family (TC 1.D.109)
==========================================================

Transporter Classification Database family. Class 1: Channels/Pores; subclass 1.D: Non-Ribosomally Synthesized Channels.

The Lipid-Peptide Toroidal Pore (LPTP) Family Semitoroidal pores form relatively easily in phosphatidyl inositol-containg membranes in which POPI molecules with a strong negative charge interact with peptide aggregates; a single peptide is unable to stabilize the semitoroidal pore (Ermakova et al. 2018).